superpathway of phospholipid biosynthesis
GO-CAM causal activity model. Organism: Saccharomyces cerevisiae S288C.
Gene products: CHO1, CHO2, CKI1, CPT1, CRD1, ECT1, EKI1, EPT1, OPI3, PCT1, PGS1, PIS1, PSD1, PSD2

Steps, upstream to downstream:
1. CDP-diacylglycerol-serine O-phosphatidyltransferase activity, enabled by CHO1 [automatically integrated combinatorial: GO_REF:0000123]
   CDP-diacylglycerol + L-serine zwitterion => 3-sn-phosphatidyl-L-serine + hydron + cytidine 5'-monophosphate(2-) [GO_REF:0000123]
   occurs in: cytosol [GO_REF:0000123]
   part of: phospholipid biosynthetic process [GO_REF:0000123]
   provides input for step 3 (PSD1 phosphatidylserine decarboxylase activity) [automatically integrated combinatorial: GO_REF:0000123]; step 2 (PSD2 phosphatidylserine decarboxylase activity) [automatically integrated combinatorial: GO_REF:0000123]
2. phosphatidylserine decarboxylase activity, enabled by PSD2 [automatically integrated combinatorial: GO_REF:0000123]
   3-sn-phosphatidyl-L-serine + hydron => phosphatidylethanolamine + carbon dioxide + phosphatidylethanolamine [GO_REF:0000123]
   occurs in: cytosol [GO_REF:0000123]
   part of: phospholipid biosynthetic process [GO_REF:0000123]
   provides input for step 10 (CHO2 phosphatidylethanolamine N-methyltransferase activity) [automatically integrated combinatorial: GO_REF:0000123]
3. phosphatidylserine decarboxylase activity, enabled by PSD1 [automatically integrated combinatorial: GO_REF:0000123]
   3-sn-phosphatidyl-L-serine + hydron => phosphatidylethanolamine + phosphatidylethanolamine + carbon dioxide [GO_REF:0000123]
   occurs in: cytosol [GO_REF:0000123]
   part of: phospholipid biosynthetic process [GO_REF:0000123]
   provides input for step 10 (CHO2 phosphatidylethanolamine N-methyltransferase activity) [automatically integrated combinatorial: GO_REF:0000123]
4. choline kinase activity, enabled by CKI1 [automatically integrated combinatorial: GO_REF:0000123]
   choline + ATP(4-) => hydron + choline phosphate(1-) + ADP(3-) [GO_REF:0000123]
   occurs in: cytosol [GO_REF:0000123]
   part of: phospholipid biosynthetic process [GO_REF:0000123]
   provides input for step 5 (PCT1 choline-phosphate cytidylyltransferase activity) [automatically integrated combinatorial: GO_REF:0000123]
5. choline-phosphate cytidylyltransferase activity, enabled by PCT1 [automatically integrated combinatorial: GO_REF:0000123]
   hydron + choline phosphate(1-) + CTP(4-) => diphosphoric acid + CDP-choline(1-) [GO_REF:0000123]
   occurs in: cytosol [GO_REF:0000123]
   part of: phospholipid biosynthetic process [GO_REF:0000123]
   provides input for step 6 (CPT1 diacylglycerol cholinephosphotransferase activity) [automatically integrated combinatorial: GO_REF:0000123]
6. diacylglycerol cholinephosphotransferase activity, enabled by CPT1 [automatically integrated combinatorial: GO_REF:0000123]
   1,2-diacyl-sn-glycerol + CDP-choline(1-) => hydron + 1,2-diacyl-sn-glycero-3-phosphocholine(1+) + cytidine 5'-monophosphate(2-) [GO_REF:0000123]
   occurs in: cytosol [GO_REF:0000123]
   part of: phospholipid biosynthetic process [GO_REF:0000123]
7. ethanolamine kinase activity, enabled by EKI1 [automatically integrated combinatorial: GO_REF:0000123]
   ATP(4-) + ethanolaminium(1+) => hydron + ADP(3-) + O-phosphonatoethanaminium(1-) [GO_REF:0000123]
   occurs in: cytosol [GO_REF:0000123]
   part of: phospholipid biosynthetic process [GO_REF:0000123]
   provides input for step 8 (ECT1 ethanolamine-phosphate cytidylyltransferase activity) [automatically integrated combinatorial: GO_REF:0000123]
8. ethanolamine-phosphate cytidylyltransferase activity, enabled by ECT1 [automatically integrated combinatorial: GO_REF:0000123]
   hydron + CTP(4-) + O-phosphonatoethanaminium(1-) => diphosphoric acid + CDP-ethanolamine(1-) [GO_REF:0000123]
   occurs in: cytosol [GO_REF:0000123]
   part of: phospholipid biosynthetic process [GO_REF:0000123]
   provides input for step 9 (EPT1 ethanolaminephosphotransferase activity) [automatically integrated combinatorial: GO_REF:0000123]
9. ethanolaminephosphotransferase activity, enabled by EPT1 [automatically integrated combinatorial: GO_REF:0000123]
   1,2-diacyl-sn-glycerol + CDP-ethanolamine(1-) => hydron + phosphatidylethanolamine + cytidine 5'-monophosphate(2-) [GO_REF:0000123]
   occurs in: cytosol [GO_REF:0000123]
   part of: phospholipid biosynthetic process [GO_REF:0000123]
   provides input for step 10 (CHO2 phosphatidylethanolamine N-methyltransferase activity) [automatically integrated combinatorial: GO_REF:0000123]
10. phosphatidylethanolamine N-methyltransferase activity, enabled by CHO2 [automatically integrated combinatorial: GO_REF:0000123]
   phosphatidylethanolamine + S-adenosyl-L-methionine zwitterion => hydron + phosphatidyl-N-methylethanolamine + S-adenosyl-L-homocysteine zwitterion [GO_REF:0000123]
   occurs in: cytosol [GO_REF:0000123]
   part of: phospholipid biosynthetic process [GO_REF:0000123]
   provides input for step 11 (OPI3 activity) [automatically integrated combinatorial: GO_REF:0000123]
11. activity of OPI3 [automatically integrated combinatorial: GO_REF:0000123]
   phosphatidyl-N-methylethanolamine + S-adenosyl-L-methionine zwitterion => hydron + phosphatidyl-N,N-dimethylethanolamine + S-adenosyl-L-homocysteine zwitterion [GO_REF:0000123]
   occurs in: cytosol [GO_REF:0000123]
   part of: phospholipid biosynthetic process [GO_REF:0000123]
   provides input for step 12 (OPI3 activity) [automatically integrated combinatorial: GO_REF:0000123]
12. activity of OPI3 [automatically integrated combinatorial: GO_REF:0000123]
   phosphatidyl-N,N-dimethylethanolamine + S-adenosyl-L-methionine zwitterion => hydron + 1,2-diacyl-sn-glycero-3-phosphocholine(1+) + S-adenosyl-L-homocysteine zwitterion [GO_REF:0000123]
   occurs in: cytosol [GO_REF:0000123]
   part of: phospholipid biosynthetic process [GO_REF:0000123]
13. CDP-diacylglycerol-inositol 3-phosphatidyltransferase activity, enabled by PIS1 [automatically integrated combinatorial: GO_REF:0000123]
   myo-inositol + CDP-diacylglycerol => hydron + 1-phosphatidyl-1D-myo-inositol(1-) + cytidine 5'-monophosphate(2-) [GO_REF:0000123]
   occurs in: cytosol [GO_REF:0000123]
   part of: phospholipid biosynthetic process [GO_REF:0000123]
14. CDP-diacylglycerol-glycerol-3-phosphate 3-phosphatidyltransferase activity, enabled by PGS1 [automatically integrated combinatorial: GO_REF:0000123]
   CDP-diacylglycerol + sn-glycerol 3-phosphate(2-) => hydron + 1-(3-sn-phosphatidyl)-sn-glycerol 3-phosphate + cytidine 5'-monophosphate(2-) [GO_REF:0000123]
   occurs in: cytosol [GO_REF:0000123]
   part of: phospholipid biosynthetic process [GO_REF:0000123]
15. phosphatidylglycerophosphatase activity
   water + 1-(3-sn-phosphatidyl)-sn-glycerol 3-phosphate => hydrogenphosphate + 1,2-diacyl-sn-glycero-3-phospho-(1'-sn-glycerol)(1-) [GO_REF:0000123]
   occurs in: cytosol [GO_REF:0000123]
   part of: phospholipid biosynthetic process [GO_REF:0000123]
16. cardiolipin synthase (CMP-forming) activity, enabled by CRD1 [automatically integrated combinatorial: GO_REF:0000123]
   1,2-diacyl-sn-glycero-3-phospho-(1'-sn-glycerol)(1-) => glycerol + cardiolipin(2-) [GO_REF:0000123]
   occurs in: cytosol [GO_REF:0000123]
   part of: phospholipid biosynthetic process [GO_REF:0000123]